Emerging Role and Clinicopathological Significance of AEG-1 in Different Cancer Types: A Concise Review
Emerging Role and Clinicopathological Significance of AEG-1 in Different Cancer Types: A Concise Review. Sushmitha Sriramulu, et al. Cells. 2021 Jun;10(6):1497. PMC8232086, F1

Involvement of AEG-1/MTDH in various signaling pathways (MTDH/AEG-1 enhances cancer progression through integration of several signaling pathways. The oncogenic Ha-ras increases MTDH expression through the activation of PI3K/AKT pathway, which phosphorylates and inactivates GSK-3β and subsequently elevates the stabilization and binding of c-Myc to the MTDH promoter. MTDH can activate AKT, NF-κB, and Wnt/β-catenin pathways to promote proliferation, survival, and invasion. Solid arrows indicate activation, bar-headed arrows indicate inhibition and dotted arrows indicate probable mechanism of action) [].

Candidate Homo sapiens genes, from OCR of the figure and alias matching: MYC, CTNNB1, MTDH
